Cefotaxime
KEGG drug group DG00570

[Class]
Antibacterial
DG01710  beta-Lactam antibiotic
DG01714  Cephalosporin skeleton group
DG01488  Cephem
DG01776  Third-generation cephalosporin
DG01804  Oxyimino beta-lactam

[Members]
D07647  Cefotaxime (INN)
D00919  Cefotaxime sodium (JP19/USP)  <JP/US>

[Comment]
ATC code: J01DD01
